Organism: Bacillus subtilis subsp. subtilis str. 168
Source: Abasy Atlas
Method: natural decomposition of the regulatory network into locally independent modules

Genes:
- cwlO: peptidoglycan DL-endopeptidase CwlO
- ftsA: cell division protein FtsA
- ftsZ: cell division protein FtsZ
- gsiB: glucose starvation-inducible protein B
- lytE: peptidoglycan endopeptidase LytE
- mreBH: rod-share determining protein MreBH
- pdaC
- rsgI: anti-sigma-I factor RsgI
- sigI: RNA polymerase sigma factor SigI
- tagA: N-acetylmannosaminyltransferase
- tagB: CDP-glycerol:glycerophosphate glycerophosphotransferase
- tagD: glycerol-3-phosphate cytidylyltransferase
- tagE: poly(glycerol-phosphate) alpha-glucosyltransferase
- tagF: CDP-glycerol:poly
- tagG: teichoic acid translocation permease protein TagG
- tagH: teichoic acids export ATP-binding protein TagH
- ydjM: hypothetical protein
- ydjN: hypothetical protein
- ykpC: hypothetical protein
- ykvT: hypothetical protein
- ykzS: hypothetical protein
- yocH: cell wall-binding protein YocH
- yoeB
- yycF

Regulatory module: Module M25.3: teichoic acid biosynthetic process
Enriched processes: teichoic acid biosynthetic process (GO:0019350, q = 5.5e-08); cell wall organization (GO:0071555, q = 1.4e-05)
